Curated chemical-gene interactions, Comparative Toxicogenomics Database
Organism: organism not stated

The compound results in decreased activity of protein:
- KCNB1 (PMID 30219789)

The compound binds to protein:
- PPARG (PMID 22971837)

Interactions in context:
- APP protein affects the susceptibility to the compound (PMID 33096116)
- [APP protein affects the susceptibility to the compound] which affects the expression of ATG4A mRNA (PMID 33096116)
- [APP protein affects the susceptibility to the compound] which affects the expression of CFLAR mRNA (PMID 33096116)
- [APP protein affects the susceptibility to the compound] which affects the expression of CTSD mRNA (PMID 33096116)
- [APP protein affects the susceptibility to the compound] which affects the expression of DEPTOR mRNA (PMID 33096116)
- [APP protein affects the susceptibility to the compound] which affects the expression of PRKACB mRNA (PMID 33096116)
- [APP protein affects the susceptibility to the compound] which affects the expression of RAB7B mRNA (PMID 33096116)
- [APP protein affects the susceptibility to the compound] which results in increased expression of BECN1 protein (PMID 33096116)
- the compound analog binds to and results in increased activity of CNR2 protein (PMID 30382123)
- the compound inhibits the reaction [Cocaine inhibits the reaction [Glycine results in increased activity of GLRA1 protein]] (PMID 32209479)

Effects on cell and tissue processes:
- [APP protein affects the susceptibility to the compound] which affects autophagy, in Cerebral Cortex, Neurons, Mitochondria (PMID 33096116)

Compound: Cannabidiol (MeSH D002185)
